Text mining of the figure suggests these Homo sapiens genes: ADAT2, LARGE1, ARF6

Caption: Molecular model for the regulation of wheat lamina joint development by TaSPL8. TaSPL8 directly binds to the TaARF6 and TaD2 promoters to activate their expression. TaARF6 mediates the auxin signaling pathway, whereas TaD2 is involved in BR biogenesis. Both hormones are well known for regulating cell elongation, lamina joint development, and leaf angle. WT, wild type.
Paper: Wheat TaSPL8 Modulates Leaf Angle Through Auxin and Brassinosteroid Signaling. Kaiye Liu, et al. Plant Physiol. 2019 Sep;181(1):179-194. PMC6716241, Figure 7
Pathway figure: Molecular model for the regulation of wheat lamina joint development by TaSPL8
